Vascular endothelial growth factor (VEGF) binds to the VEGF receptor, a receptor tyrosine kinase, leading to receptor dimerization and subsequent auto phosphorylation of the receptor complex
Angiogenesis Inhibitors – Current Strategies and Future Prospects. Kristina M. Cook, et al. CA Cancer J Clin. ;60(4):222-243. PMC2919227, F3

Vascular endothelial growth factor (VEGF) binds to the VEGF receptor, a receptor tyrosine kinase, leading to receptor dimerization and subsequent auto phosphorylation of the receptor complex. The phosphorylated receptor then interacts with a variety of cytoplasmic signaling molecules, leading to signal transduction and eventually angiogenesis. Examples of both pre-clinical and clinical compounds that inhibit the pathway are shown.
